A human disease entry

Pathogens:
  Chikungunya virus

This disease is Chikungunya fever.
KEGG disease H01540
Category: Viral infectious disease

Chikungunya fever is an infectious disease caused by Chikungunya virus (CHIKV), an alphavirus in the Togaviridae family of +ssRNA viruses, and transmitted by Aedes mosquitoes. CHIKV was first recognized as a human pathogen during the 1950s in Africa, but it may have caused outbreaks from as early as the 1700s.

Parent group:
  Mosquito-borne viral fever
  Arthropod-borne viral fever

Classification:
  Human diseases in ICD-11 classification > 01 Certain infectious or parasitic diseases > Certain arthropod-borne viral fevers > 1D40  Chikungunya virus disease
  Genome-based classification of infectious diseases > Viral infections > Infections caused by +ssRNA viruses
  Infectious diseases by law in Japan [br08406.html]

Cross-references:
  ICD-11: 1D40
  MeSH: D065632

References:
  Staples JE et al. Chikungunya fever: an epidemiological review of a re-emerging infectious disease. Clin Infect Dis 49:942-8 (2009) doi:10.1086/605496
  Thiberville SD et al. Chikungunya fever: epidemiology, clinical syndrome, pathogenesis and therapy. Antiviral Res 99:345-70 (2013) doi:10.1016/j.antiviral.2013.06.009
